Glycolate biosynthesis in Neisseria meningitidis serogroup A / serotype 4A (strain DSM 15465 / Z2491)

Class: Organic acid metabolism

Sub-pathway: glycolate from 2-phosphoglycolate
Step 1 of 1: Phosphoglycolate phosphatase, gene gph (NMA1688), UniProt Q9JTP5, EC 3.1.3.18
  2-phosphoglycolate + H2O = glycolate + phosphate [RHEA:14369]
  Cofactors: Mg(2+)
  Evidence for the pathway: by sequence model
